Pathway figure: Radiotherapy-induced ICD and systemic antitumor immunity (abscopal effect)
Paper: Molecular mechanisms underlying the abscopal effect induced by radiotherapy and its synergistic translational potential with immunotherapy. Xinyi Chen, et al. Ther Adv Med Oncol. 2025;17(NA). PMC12579151, F1
Automatic matches of the figure's words to Homo sapiens gene names (unchecked): HMGB1, ICAM1, FAS, CGAS, CD47, APC

Caption: Radiotherapy-induced ICD and systemic antitumor immunity (abscopal effect). RT induces local tumor cell death and immunogenic stress, leading to the release of TAAs and DAMPs (ATP, HMGB1, CRT). RT also upregulates immunostimulatory molecules (e.g., MHC-I, ICAM-1, B7-H3, Fas) on surviving tumor cells. Cytosolic tumor-derived DNA activates the cGAS–STING pathway, promoting IFN-I production and DC maturation. Recruited DCs capture TAAs and traffic to draining lymph nodes for cross-presentation and prime CD8+ T cells. Activated CTLs then infiltrate distant tumors and kill tumor cells via perforin and granzyme—constituting the abscopal effect. RT also induces immunosuppressive ligands (PD-L1, CD47, CTLA-4), which can be counteracted by immune checkpoint blockade to sustain systemic control. Left-to-right flow: local RT-induced immune activation → antigen presentation/T-cell priming → abscopal tumor killing; the bottom insets summarize STING, ICD, and CD8+ effector mechanisms.CTLs, cytotoxic T lymphocyte; HMGB1, high-mobility group box 1; ICD, immunogenic cell death; RT, radiotherapy; TAAs, tumor-associated antigens
